Organism: Actinobacillus succinogenes 130Z
Source: RegPrecise 3
Regulator type: RNA regulatory element
Size: 7 genes in 1 operons
Method: comparative genomics reconstruction; positions are relative to the first gene's start codon

Regulated operons:
- hisG-hisD-Asuc_0632-hisC-hisB-Asuc_0635-hisH. Element: CATCACCGTCATTAT... at -166 (score 53.9). Genes: hisG (Asuc_0630): ATP phosphoribosyltransferase (EC 2.4.2.17); hisD (Asuc_0631): Histidinol dehydrogenase (EC 1.1.1.23); Asuc_0632: Threonine efflux protein; hisC (Asuc_0633): Histidinol-phosphate aminotransferase (EC 2.6.1.9); hisB (Asuc_0634): Histidinol-phosphatase (EC 3.1.3.15) / Imidazoleglycerol-phosphate dehydratase (EC 4.2.1.19); Asuc_0635: hypothetical protein; hisH (Asuc_0636): Imidazole glycerol phosphate synthase amidotransferase subunit (EC 2.4.2.-).

Regulon: His_leader regulon
Biological process: Histidine biosynthesis
Regulator family: RF00514
Regulog: His_leader - Pasteurellales
